MNXR157375: Fatty Acid Beta Oxidation (C18:4->C16:4), Mitochondrial

Reaction: NADH + acetyl-CoA + (4Z,7Z,10Z,13Z)-hexadecatetraenoyl-CoA + FADH2 + 3 H(+) = (6Z,9Z,12Z,15Z)-octadecatetraenoyl-CoA + FAD + CoA + NAD(+) + H2O
Mass and charge balanced.

The same reaction in each source database:
- BiGG FAOXC184C164m (Fatty Acid Beta Oxidation (C18:4->C16:4), Mitochondrial): Acetyl-CoA + Flavin adenine dinucleotide reduced + H+ + Nicotinamide adenine dinucleotide - reduced + 4,7,10,13-Hexadecatetraenoyl Coenzyme A = Coenzyme A + Flavin adenine dinucleotide oxidized + H2O H2O + Nicotinamide adenine dinucleotide + Stearidonyl coenzyme A
